1-Butanol (part 2 of 5)
Homo sapiens, Comparative Toxicogenomics Database, MeSH D020001

- [[Gasoline co-treated with 1-Butanol] results in increased abundance of [Particulate Matter co-treated with Polycyclic Aromatic Hydrocarbons]] which results in increased expression of COL7A1 mRNA (PMID 29432896)
- [[Gasoline co-treated with 1-Butanol] results in increased abundance of [Particulate Matter co-treated with Polycyclic Aromatic Hydrocarbons]] which results in increased expression of COPE mRNA (PMID 29432896)
- [[Gasoline co-treated with 1-Butanol] results in increased abundance of [Particulate Matter co-treated with Polycyclic Aromatic Hydrocarbons]] which results in decreased expression of COQ5 mRNA (PMID 29432896)
- [[Gasoline co-treated with 1-Butanol] results in increased abundance of [Particulate Matter co-treated with Polycyclic Aromatic Hydrocarbons]] which results in increased expression of COQ6 mRNA (PMID 29432896)
- [[Gasoline co-treated with 1-Butanol] results in increased abundance of [Particulate Matter co-treated with Polycyclic Aromatic Hydrocarbons]] which results in increased expression of CORO1C mRNA (PMID 29432896)
- [[Gasoline co-treated with 1-Butanol] results in increased abundance of [Particulate Matter co-treated with Polycyclic Aromatic Hydrocarbons]] which results in decreased expression of COX19 mRNA (PMID 29432896)
- [[Gasoline co-treated with 1-Butanol] results in increased abundance of [Particulate Matter co-treated with Polycyclic Aromatic Hydrocarbons]] which results in decreased expression of CPA4 mRNA (PMID 29432896)
- [[Gasoline co-treated with 1-Butanol] results in increased abundance of [Particulate Matter co-treated with Polycyclic Aromatic Hydrocarbons]] which results in decreased expression of CPD mRNA (PMID 29432896)
- [[Gasoline co-treated with 1-Butanol] results in increased abundance of [Particulate Matter co-treated with Polycyclic Aromatic Hydrocarbons]] which results in increased expression of CPVL mRNA (PMID 29432896)
- [[Gasoline co-treated with 1-Butanol] results in increased abundance of [Particulate Matter co-treated with Polycyclic Aromatic Hydrocarbons]] which results in increased expression of CREG1 mRNA (PMID 29432896)
- [[Gasoline co-treated with 1-Butanol] results in increased abundance of [Particulate Matter co-treated with Polycyclic Aromatic Hydrocarbons]] which results in increased expression of CRISPLD2 mRNA (PMID 29432896)
- [[Gasoline co-treated with 1-Butanol] results in increased abundance of [Particulate Matter co-treated with Polycyclic Aromatic Hydrocarbons]] which results in increased expression of CS mRNA (PMID 29432896)
- [[Gasoline co-treated with 1-Butanol] results in increased abundance of [Particulate Matter co-treated with Polycyclic Aromatic Hydrocarbons]] which results in decreased expression of CSF2RA mRNA (PMID 29432896)
- [[Gasoline co-treated with 1-Butanol] results in increased abundance of [Particulate Matter co-treated with Polycyclic Aromatic Hydrocarbons]] which results in increased expression of CSK mRNA (PMID 29432896)
- [[Gasoline co-treated with 1-Butanol] results in increased abundance of [Particulate Matter co-treated with Polycyclic Aromatic Hydrocarbons]] which results in increased expression of CSNK1E mRNA (PMID 29432896)
- [[Gasoline co-treated with 1-Butanol] results in increased abundance of [Particulate Matter co-treated with Polycyclic Aromatic Hydrocarbons]] which results in increased expression of CSRP1 mRNA (PMID 29432896)
- [[Gasoline co-treated with 1-Butanol] results in increased abundance of [Particulate Matter co-treated with Polycyclic Aromatic Hydrocarbons]] which results in increased expression of CST3 mRNA (PMID 29432896)
- [[Gasoline co-treated with 1-Butanol] results in increased abundance of [Particulate Matter co-treated with Polycyclic Aromatic Hydrocarbons]] which results in increased expression of CST6 mRNA (PMID 29432896)
- [[Gasoline co-treated with 1-Butanol] results in increased abundance of [Particulate Matter co-treated with Polycyclic Aromatic Hydrocarbons]] which results in increased expression of CTSH mRNA (PMID 29432896)
- [[Gasoline co-treated with 1-Butanol] results in increased abundance of [Particulate Matter co-treated with Polycyclic Aromatic Hydrocarbons]] which results in increased expression of CTSL mRNA (PMID 29432896)
- [[Gasoline co-treated with 1-Butanol] results in increased abundance of [Particulate Matter co-treated with Polycyclic Aromatic Hydrocarbons]] which results in decreased expression of CWC15 mRNA (PMID 29432896)
- [[Gasoline co-treated with 1-Butanol] results in increased abundance of [Particulate Matter co-treated with Polycyclic Aromatic Hydrocarbons]] which results in increased expression of CXCL16 mRNA (PMID 29432896)
- 1-Butanol inhibits the reaction [sphingosine 1-phosphate results in increased expression of CXCL8 mRNA] (PMID 12039947)
- 1-Butanol inhibits the reaction [Tetradecanoylphorbol Acetate results in increased expression of CXCL8 mRNA] (PMID 12039947)
- [[Gasoline co-treated with 1-Butanol] results in increased abundance of [Particulate Matter co-treated with Polycyclic Aromatic Hydrocarbons]] which results in increased expression of CXCL8 mRNA (PMID 29432896)
- [[Gasoline co-treated with 1-Butanol] results in increased abundance of [Particulate Matter co-treated with Polycyclic Aromatic Hydrocarbons]] which results in increased expression of CYB5R3 mRNA (PMID 29432896)
- [[Gasoline co-treated with 1-Butanol] results in increased abundance of [Particulate Matter co-treated with Polycyclic Aromatic Hydrocarbons]] which results in increased expression of CYBA mRNA (PMID 29432896)
- [[Gasoline co-treated with 1-Butanol] results in increased abundance of [Particulate Matter co-treated with Polycyclic Aromatic Hydrocarbons]] which results in decreased expression of CYBRD1 mRNA (PMID 29432896)
- [[Gasoline co-treated with 1-Butanol] results in increased abundance of [Particulate Matter co-treated with Polycyclic Aromatic Hydrocarbons]] which results in increased expression of CYGB mRNA (PMID 29432896)
- [[Gasoline co-treated with 1-Butanol] results in increased abundance of [Particulate Matter co-treated with Polycyclic Aromatic Hydrocarbons]] which results in increased expression of CYP1A1 mRNA (PMID 29432896)
- [[Gasoline co-treated with 1-Butanol] results in increased abundance of [Particulate Matter co-treated with Polycyclic Aromatic Hydrocarbons]] which results in increased expression of CYP1B1 mRNA (PMID 29432896)
- [[Gasoline co-treated with 1-Butanol] results in increased abundance of [Particulate Matter co-treated with Polycyclic Aromatic Hydrocarbons]] which results in decreased expression of CYP4X1 mRNA (PMID 29432896)
- [[Gasoline co-treated with 1-Butanol] results in increased abundance of [Particulate Matter co-treated with Polycyclic Aromatic Hydrocarbons]] which results in increased expression of CYSRT1 mRNA (PMID 29432896)
- [[Gasoline co-treated with 1-Butanol] results in increased abundance of [Particulate Matter co-treated with Polycyclic Aromatic Hydrocarbons]] which results in increased expression of DAPK3 mRNA (PMID 29432896)
- [[Gasoline co-treated with 1-Butanol] results in increased abundance of [Particulate Matter co-treated with Polycyclic Aromatic Hydrocarbons]] which results in decreased expression of DBI mRNA (PMID 29432896)
- [[Gasoline co-treated with 1-Butanol] results in increased abundance of [Particulate Matter co-treated with Polycyclic Aromatic Hydrocarbons]] which results in decreased expression of DCBLD2 mRNA (PMID 29432896)
- [[Gasoline co-treated with 1-Butanol] results in increased abundance of [Particulate Matter co-treated with Polycyclic Aromatic Hydrocarbons]] which results in increased expression of DDAH1 mRNA (PMID 29432896)
- [[Gasoline co-treated with 1-Butanol] results in increased abundance of [Particulate Matter co-treated with Polycyclic Aromatic Hydrocarbons]] which results in increased expression of DDR1 mRNA (PMID 29432896)
- [[Gasoline co-treated with 1-Butanol] results in increased abundance of [Particulate Matter co-treated with Polycyclic Aromatic Hydrocarbons]] which results in decreased expression of DGCR6 mRNA (PMID 29432896)
- [[Gasoline co-treated with 1-Butanol] results in increased abundance of [Particulate Matter co-treated with Polycyclic Aromatic Hydrocarbons]] which affects the expression of DKK1 mRNA (PMID 29432896)
- [[Gasoline co-treated with 1-Butanol] results in increased abundance of [Particulate Matter co-treated with Polycyclic Aromatic Hydrocarbons]] which results in decreased expression of DLEU1 mRNA (PMID 29432896)
- [[Gasoline co-treated with 1-Butanol] results in increased abundance of [Particulate Matter co-treated with Polycyclic Aromatic Hydrocarbons]] which results in increased expression of DLL1 mRNA (PMID 29432896)
- [[Gasoline co-treated with 1-Butanol] results in increased abundance of [Particulate Matter co-treated with Polycyclic Aromatic Hydrocarbons]] which results in increased expression of DRAP1 mRNA (PMID 29432896)
- [[Gasoline co-treated with 1-Butanol] results in increased abundance of [Particulate Matter co-treated with Polycyclic Aromatic Hydrocarbons]] which results in increased expression of DSC3 mRNA (PMID 29432896)
- [[Gasoline co-treated with 1-Butanol] results in increased abundance of [Particulate Matter co-treated with Polycyclic Aromatic Hydrocarbons]] which results in increased expression of DSG2 mRNA (PMID 29432896)
- [[Gasoline co-treated with 1-Butanol] results in increased abundance of [Particulate Matter co-treated with Polycyclic Aromatic Hydrocarbons]] which results in increased expression of DSG3 mRNA (PMID 29432896)
- [[Gasoline co-treated with 1-Butanol] results in increased abundance of [Particulate Matter co-treated with Polycyclic Aromatic Hydrocarbons]] which results in decreased expression of DTWD2 mRNA (PMID 29432896)
- [[Gasoline co-treated with 1-Butanol] results in increased abundance of [Particulate Matter co-treated with Polycyclic Aromatic Hydrocarbons]] which results in increased expression of DUS1L mRNA (PMID 29432896)
- [[Gasoline co-treated with 1-Butanol] results in increased abundance of [Particulate Matter co-treated with Polycyclic Aromatic Hydrocarbons]] which results in increased expression of DUSP5 mRNA (PMID 29432896)
- [[Gasoline co-treated with 1-Butanol] results in increased abundance of [Particulate Matter co-treated with Polycyclic Aromatic Hydrocarbons]] which results in decreased expression of DUT mRNA (PMID 29432896)
- [[Gasoline co-treated with 1-Butanol] results in increased abundance of [Particulate Matter co-treated with Polycyclic Aromatic Hydrocarbons]] which results in decreased expression of E2F2 mRNA (PMID 29432896)
- [[Gasoline co-treated with 1-Butanol] results in increased abundance of [Particulate Matter co-treated with Polycyclic Aromatic Hydrocarbons]] which results in decreased expression of EEF1A1P11 mRNA (PMID 29432896)
- [[Gasoline co-treated with 1-Butanol] results in increased abundance of [Particulate Matter co-treated with Polycyclic Aromatic Hydrocarbons]] which results in decreased expression of EFEMP1 mRNA (PMID 29432896)
- [[Gasoline co-treated with 1-Butanol] results in increased abundance of [Particulate Matter co-treated with Polycyclic Aromatic Hydrocarbons]] which results in increased expression of EFHD2 mRNA (PMID 29432896)
- [[Gasoline co-treated with 1-Butanol] results in increased abundance of [Particulate Matter co-treated with Polycyclic Aromatic Hydrocarbons]] which results in increased expression of EGR1 mRNA (PMID 29432896)
- [[Gasoline co-treated with 1-Butanol] results in increased abundance of [Particulate Matter co-treated with Polycyclic Aromatic Hydrocarbons]] which results in increased expression of EIF1 mRNA (PMID 29432896)
- [[Gasoline co-treated with 1-Butanol] results in increased abundance of [Particulate Matter co-treated with Polycyclic Aromatic Hydrocarbons]] which results in increased expression of EIF3D mRNA (PMID 29432896)
- [[Gasoline co-treated with 1-Butanol] results in increased abundance of [Particulate Matter co-treated with Polycyclic Aromatic Hydrocarbons]] which results in increased expression of EIF6 mRNA (PMID 29432896)
- [[Gasoline co-treated with 1-Butanol] results in increased abundance of [Particulate Matter co-treated with Polycyclic Aromatic Hydrocarbons]] which results in increased expression of ELL2 mRNA (PMID 29432896)
- [[Gasoline co-treated with 1-Butanol] results in increased abundance of [Particulate Matter co-treated with Polycyclic Aromatic Hydrocarbons]] which results in increased expression of ELMO3 mRNA (PMID 29432896)
- [[Gasoline co-treated with 1-Butanol] results in increased abundance of [Particulate Matter co-treated with Polycyclic Aromatic Hydrocarbons]] which results in decreased expression of ELOVL6 mRNA (PMID 29432896)
- [[Gasoline co-treated with 1-Butanol] results in increased abundance of [Particulate Matter co-treated with Polycyclic Aromatic Hydrocarbons]] which results in increased expression of EPAS1 mRNA (PMID 29432896)
- [[Gasoline co-treated with 1-Butanol] results in increased abundance of [Particulate Matter co-treated with Polycyclic Aromatic Hydrocarbons]] which results in increased expression of EPB41L4A-AS1 mRNA (PMID 29432896)
- [[Gasoline co-treated with 1-Butanol] results in increased abundance of [Particulate Matter co-treated with Polycyclic Aromatic Hydrocarbons]] which results in increased expression of EPCAM mRNA (PMID 29432896)
- [[Gasoline co-treated with 1-Butanol] results in increased abundance of [Particulate Matter co-treated with Polycyclic Aromatic Hydrocarbons]] which results in increased expression of EPHA2 mRNA (PMID 29432896)
- [[Gasoline co-treated with 1-Butanol] results in increased abundance of [Particulate Matter co-treated with Polycyclic Aromatic Hydrocarbons]] which results in increased expression of ETS1 mRNA (PMID 29432896)
- [[Gasoline co-treated with 1-Butanol] results in increased abundance of [Particulate Matter co-treated with Polycyclic Aromatic Hydrocarbons]] which results in increased expression of EXOC3 mRNA (PMID 29432896)
- [[Gasoline co-treated with 1-Butanol] results in increased abundance of [Particulate Matter co-treated with Polycyclic Aromatic Hydrocarbons]] which results in increased expression of EXOSC5 mRNA (PMID 29432896)
- [[Gasoline co-treated with 1-Butanol] results in increased abundance of [Particulate Matter co-treated with Polycyclic Aromatic Hydrocarbons]] which results in decreased expression of EXOSC8 mRNA (PMID 29432896)
- [[Gasoline co-treated with 1-Butanol] results in increased abundance of [Particulate Matter co-treated with Polycyclic Aromatic Hydrocarbons]] which results in increased expression of EXT1 mRNA (PMID 29432896)
- [[Gasoline co-treated with 1-Butanol] results in increased abundance of [Particulate Matter co-treated with Polycyclic Aromatic Hydrocarbons]] which results in increased expression of F2RL1 mRNA (PMID 29432896)
- [[Gasoline co-treated with 1-Butanol] results in increased abundance of [Particulate Matter co-treated with Polycyclic Aromatic Hydrocarbons]] which results in increased expression of F3 mRNA (PMID 29432896)
- [[Gasoline co-treated with 1-Butanol] results in increased abundance of [Particulate Matter co-treated with Polycyclic Aromatic Hydrocarbons]] which results in increased expression of FAAP20 mRNA (PMID 29432896)
- [[Gasoline co-treated with 1-Butanol] results in increased abundance of [Particulate Matter co-treated with Polycyclic Aromatic Hydrocarbons]] which results in increased expression of FAM110A mRNA (PMID 29432896)
- [[Gasoline co-treated with 1-Butanol] results in increased abundance of [Particulate Matter co-treated with Polycyclic Aromatic Hydrocarbons]] which results in decreased expression of FAM111A mRNA (PMID 29432896)
- [[Gasoline co-treated with 1-Butanol] results in increased abundance of [Particulate Matter co-treated with Polycyclic Aromatic Hydrocarbons]] which results in decreased expression of FAM153B mRNA (PMID 29432896)
- [[Gasoline co-treated with 1-Butanol] results in increased abundance of [Particulate Matter co-treated with Polycyclic Aromatic Hydrocarbons]] which results in increased expression of FAM174A mRNA (PMID 29432896)
- [[Gasoline co-treated with 1-Butanol] results in increased abundance of [Particulate Matter co-treated with Polycyclic Aromatic Hydrocarbons]] which results in increased expression of FAM20C mRNA (PMID 29432896)
- [[Gasoline co-treated with 1-Butanol] results in increased abundance of [Particulate Matter co-treated with Polycyclic Aromatic Hydrocarbons]] which results in decreased expression of FAM65B mRNA (PMID 29432896)
- [[Gasoline co-treated with 1-Butanol] results in increased abundance of [Particulate Matter co-treated with Polycyclic Aromatic Hydrocarbons]] which results in increased expression of FAM83A mRNA (PMID 29432896)
- [[Gasoline co-treated with 1-Butanol] results in increased abundance of [Particulate Matter co-treated with Polycyclic Aromatic Hydrocarbons]] which results in increased expression of FAM83H mRNA (PMID 29432896)
- [[Gasoline co-treated with 1-Butanol] results in increased abundance of [Particulate Matter co-treated with Polycyclic Aromatic Hydrocarbons]] which results in increased expression of FBLN1 mRNA (PMID 29432896)
- [[Gasoline co-treated with 1-Butanol] results in increased abundance of [Particulate Matter co-treated with Polycyclic Aromatic Hydrocarbons]] which results in increased expression of FBXL5 mRNA (PMID 29432896)
- [[Gasoline co-treated with 1-Butanol] results in increased abundance of [Particulate Matter co-treated with Polycyclic Aromatic Hydrocarbons]] which results in increased expression of FCMR mRNA (PMID 29432896)
- [[Gasoline co-treated with 1-Butanol] results in increased abundance of [Particulate Matter co-treated with Polycyclic Aromatic Hydrocarbons]] which results in decreased expression of FDFT1 mRNA (PMID 29432896)
- [[Gasoline co-treated with 1-Butanol] results in increased abundance of [Particulate Matter co-treated with Polycyclic Aromatic Hydrocarbons]] which results in increased expression of FEZ1 mRNA (PMID 29432896)
- [[Gasoline co-treated with 1-Butanol] results in increased abundance of [Particulate Matter co-treated with Polycyclic Aromatic Hydrocarbons]] which results in increased expression of FGFR3 mRNA (PMID 29432896)
- 1-Butanol inhibits the reaction [[N-Formylmethionine Leucyl-Phenylalanine co-treated with dihydrocytochalasin B] results in increased activity of FGR protein] (PMID 11078731)
- [[Gasoline co-treated with 1-Butanol] results in increased abundance of [Particulate Matter co-treated with Polycyclic Aromatic Hydrocarbons]] which results in decreased expression of FKBP14 mRNA (PMID 29432896)
- [[Gasoline co-treated with 1-Butanol] results in increased abundance of [Particulate Matter co-treated with Polycyclic Aromatic Hydrocarbons]] which results in increased expression of FKBP1A mRNA (PMID 29432896)
- [[Gasoline co-treated with 1-Butanol] results in increased abundance of [Particulate Matter co-treated with Polycyclic Aromatic Hydrocarbons]] which results in decreased expression of FKBP4 mRNA (PMID 29432896)
- [[Gasoline co-treated with 1-Butanol] results in increased abundance of [Particulate Matter co-treated with Polycyclic Aromatic Hydrocarbons]] which results in decreased expression of FKBP5 mRNA (PMID 29432896)
- [[Gasoline co-treated with 1-Butanol] results in increased abundance of [Particulate Matter co-treated with Polycyclic Aromatic Hydrocarbons]] which results in increased expression of FOS mRNA (PMID 29432896)
- [[Gasoline co-treated with 1-Butanol] results in increased abundance of [Particulate Matter co-treated with Polycyclic Aromatic Hydrocarbons]] which results in increased expression of FOSL1 mRNA (PMID 29432896)
- [[Gasoline co-treated with 1-Butanol] results in increased abundance of [Particulate Matter co-treated with Polycyclic Aromatic Hydrocarbons]] which results in decreased expression of FOXA1 mRNA (PMID 29432896)
- [[Gasoline co-treated with 1-Butanol] results in increased abundance of [Particulate Matter co-treated with Polycyclic Aromatic Hydrocarbons]] which results in increased expression of FOXA2 mRNA (PMID 29432896)
- [[Gasoline co-treated with 1-Butanol] results in increased abundance of [Particulate Matter co-treated with Polycyclic Aromatic Hydrocarbons]] which results in increased expression of FST mRNA (PMID 29432896)
- [[Gasoline co-treated with 1-Butanol] results in increased abundance of [Particulate Matter co-treated with Polycyclic Aromatic Hydrocarbons]] which results in increased expression of FSTL3 mRNA (PMID 29432896)
- [[Gasoline co-treated with 1-Butanol] results in increased abundance of [Particulate Matter co-treated with Polycyclic Aromatic Hydrocarbons]] which results in increased expression of FXYD5 mRNA (PMID 29432896)
- [[Gasoline co-treated with 1-Butanol] results in increased abundance of [Particulate Matter co-treated with Polycyclic Aromatic Hydrocarbons]] which results in increased expression of G0S2 mRNA (PMID 29432896)
- 1-Butanol affects the reaction [gamma-Aminobutyric Acid binds to and results in increased activity of [GABRG2 protein binds to GABRA1 protein binds to GABRB2 protein]] (PMID 11137757)
- [[Gasoline co-treated with 1-Butanol] results in increased abundance of [Particulate Matter co-treated with Polycyclic Aromatic Hydrocarbons]] which results in increased expression of GADD45A mRNA (PMID 29432896)
- [[Gasoline co-treated with 1-Butanol] results in increased abundance of [Particulate Matter co-treated with Polycyclic Aromatic Hydrocarbons]] which results in increased expression of GADD45B mRNA (PMID 29432896)
- [[Gasoline co-treated with 1-Butanol] results in increased abundance of [Particulate Matter co-treated with Polycyclic Aromatic Hydrocarbons]] which results in decreased expression of GAS1 mRNA (PMID 29432896)
- [[Gasoline co-treated with 1-Butanol] results in increased abundance of [Particulate Matter co-treated with Polycyclic Aromatic Hydrocarbons]] which results in increased expression of GAS6 mRNA (PMID 29432896)
- [[Gasoline co-treated with 1-Butanol] results in increased abundance of [Particulate Matter co-treated with Polycyclic Aromatic Hydrocarbons]] which results in increased expression of GBP1 mRNA (PMID 29432896)
- [[Gasoline co-treated with 1-Butanol] results in increased abundance of [Particulate Matter co-treated with Polycyclic Aromatic Hydrocarbons]] which results in increased expression of GCLM mRNA (PMID 29432896)
- [[Gasoline co-treated with 1-Butanol] results in increased abundance of [Particulate Matter co-treated with Polycyclic Aromatic Hydrocarbons]] which results in increased expression of GDF15 mRNA (PMID 29432896)
- [[Gasoline co-treated with 1-Butanol] results in increased abundance of [Particulate Matter co-treated with Polycyclic Aromatic Hydrocarbons]] which results in increased expression of GIPC1 mRNA (PMID 29432896)
- [[Gasoline co-treated with 1-Butanol] results in increased abundance of [Particulate Matter co-treated with Polycyclic Aromatic Hydrocarbons]] which results in increased expression of GJB2 mRNA (PMID 29432896)
- [[Gasoline co-treated with 1-Butanol] results in increased abundance of [Particulate Matter co-treated with Polycyclic Aromatic Hydrocarbons]] which results in increased expression of GLB1 mRNA (PMID 29432896)
- [[Gasoline co-treated with 1-Butanol] results in increased abundance of [Particulate Matter co-treated with Polycyclic Aromatic Hydrocarbons]] which results in increased expression of GLDC mRNA (PMID 29432896)
- [[Gasoline co-treated with 1-Butanol] results in increased abundance of [Particulate Matter co-treated with Polycyclic Aromatic Hydrocarbons]] which results in increased expression of GLIPR1 mRNA (PMID 29432896)
- [[Gasoline co-treated with 1-Butanol] results in increased abundance of [Particulate Matter co-treated with Polycyclic Aromatic Hydrocarbons]] which results in decreased expression of GLIPR2 mRNA (PMID 29432896)
- [[Gasoline co-treated with 1-Butanol] results in increased abundance of [Particulate Matter co-treated with Polycyclic Aromatic Hydrocarbons]] which results in decreased expression of GLIS3 mRNA (PMID 29432896)
- [[Gasoline co-treated with 1-Butanol] results in increased abundance of [Particulate Matter co-treated with Polycyclic Aromatic Hydrocarbons]] which results in decreased expression of GLRX mRNA (PMID 29432896)
- [[Gasoline co-treated with 1-Butanol] results in increased abundance of [Particulate Matter co-treated with Polycyclic Aromatic Hydrocarbons]] which results in decreased expression of GMFB mRNA (PMID 29432896)
- [[Gasoline co-treated with 1-Butanol] results in increased abundance of [Particulate Matter co-treated with Polycyclic Aromatic Hydrocarbons]] which results in increased expression of GNA11 mRNA (PMID 29432896)
- [[Gasoline co-treated with 1-Butanol] results in increased abundance of [Particulate Matter co-treated with Polycyclic Aromatic Hydrocarbons]] which results in increased expression of GNA15 mRNA (PMID 29432896)
- [[Gasoline co-treated with 1-Butanol] results in increased abundance of [Particulate Matter co-treated with Polycyclic Aromatic Hydrocarbons]] which results in increased expression of GNAI2 mRNA (PMID 29432896)
- [[Gasoline co-treated with 1-Butanol] results in increased abundance of [Particulate Matter co-treated with Polycyclic Aromatic Hydrocarbons]] which results in increased expression of GPC1 mRNA (PMID 29432896)
- [[Gasoline co-treated with 1-Butanol] results in increased abundance of [Particulate Matter co-treated with Polycyclic Aromatic Hydrocarbons]] which results in decreased expression of GPR162 mRNA (PMID 29432896)
- [[Gasoline co-treated with 1-Butanol] results in increased abundance of [Particulate Matter co-treated with Polycyclic Aromatic Hydrocarbons]] which results in increased expression of GPRC5A mRNA (PMID 29432896)
- [[Gasoline co-treated with 1-Butanol] results in increased abundance of [Particulate Matter co-treated with Polycyclic Aromatic Hydrocarbons]] which results in increased expression of GPT2 mRNA (PMID 29432896)
- [[Gasoline co-treated with 1-Butanol] results in increased abundance of [Particulate Matter co-treated with Polycyclic Aromatic Hydrocarbons]] which results in increased expression of GPX4 mRNA (PMID 29432896)
- [[Gasoline co-treated with 1-Butanol] results in increased abundance of [Particulate Matter co-treated with Polycyclic Aromatic Hydrocarbons]] which results in increased expression of GREM1 mRNA (PMID 29432896)
- PLD2 protein affects the reaction [1-Butanol affects the localization of GRM1 protein] (PMID 15470141)
- PLD2 protein affects the reaction [1-Butanol affects the localization of GRM5 protein] (PMID 15470141)
- [[Gasoline co-treated with 1-Butanol] results in increased abundance of [Particulate Matter co-treated with Polycyclic Aromatic Hydrocarbons]] which results in increased expression of GRN mRNA (PMID 29432896)
- [[Gasoline co-treated with 1-Butanol] results in increased abundance of [Particulate Matter co-treated with Polycyclic Aromatic Hydrocarbons]] which results in increased expression of GRPEL1 mRNA (PMID 29432896)
- [[Gasoline co-treated with 1-Butanol] results in increased abundance of [Particulate Matter co-treated with Polycyclic Aromatic Hydrocarbons]] which results in increased expression of GSS mRNA (PMID 29432896)
- [[Gasoline co-treated with 1-Butanol] results in increased abundance of [Particulate Matter co-treated with Polycyclic Aromatic Hydrocarbons]] which results in increased expression of GTF2F1 mRNA (PMID 29432896)
- [[Gasoline co-treated with 1-Butanol] results in increased abundance of [Particulate Matter co-treated with Polycyclic Aromatic Hydrocarbons]] which results in increased expression of H1-10 mRNA (PMID 29432896)
- [[Gasoline co-treated with 1-Butanol] results in increased abundance of [Particulate Matter co-treated with Polycyclic Aromatic Hydrocarbons]] which results in increased expression of HAS3 mRNA (PMID 29432896)
- [[Gasoline co-treated with 1-Butanol] results in increased abundance of [Particulate Matter co-treated with Polycyclic Aromatic Hydrocarbons]] which results in increased expression of HBEGF mRNA (PMID 29432896)
- [[Gasoline co-treated with 1-Butanol] results in increased abundance of [Particulate Matter co-treated with Polycyclic Aromatic Hydrocarbons]] which results in decreased expression of HCP5 mRNA (PMID 29432896)
- [[Gasoline co-treated with 1-Butanol] results in increased abundance of [Particulate Matter co-treated with Polycyclic Aromatic Hydrocarbons]] which results in decreased expression of HEATR3 mRNA (PMID 29432896)
- [[Gasoline co-treated with 1-Butanol] results in increased abundance of [Particulate Matter co-treated with Polycyclic Aromatic Hydrocarbons]] which results in increased expression of HERPUD1 mRNA (PMID 29432896)
- [[Gasoline co-treated with 1-Butanol] results in increased abundance of [Particulate Matter co-treated with Polycyclic Aromatic Hydrocarbons]] which results in increased expression of HES4 mRNA (PMID 29432896)
- [[Gasoline co-treated with 1-Butanol] results in increased abundance of [Particulate Matter co-treated with Polycyclic Aromatic Hydrocarbons]] which results in increased expression of HGS mRNA (PMID 29432896)
- [[Gasoline co-treated with 1-Butanol] results in increased abundance of [Particulate Matter co-treated with Polycyclic Aromatic Hydrocarbons]] which results in decreased expression of HIRIP3 mRNA (PMID 29432896)
- [[Gasoline co-treated with 1-Butanol] results in increased abundance of [Particulate Matter co-treated with Polycyclic Aromatic Hydrocarbons]] which results in decreased expression of HMGCR mRNA (PMID 29432896)
